NADPH + H2O = (6R)-NADPHX
Rhea reaction RHEA:57368

Participants:
- NADPH [NADPH(4−)]: CHEBI:57783; formula C21H26N7O17P3, charge -4; SMILES NC(=O)C1=CN([C@@H]2O[C@H](COP(=O)([O-])OP(=O)([O-])OC[C@H]3O[C@@H](n4cnc5c(N)ncnc54)[C@H](OP(=O)([O-])[O-])[C@@H]3O)[C@@H](O)[C@H]2O)C=CC1
- H2O [water]: CHEBI:15377; formula H2O, charge 0; SMILES O
- (6R)-NADPHX [(R)-NADPHX(4−)]: CHEBI:64077; formula C21H28N7O18P3, charge -4; SMILES NC(=O)C1=CN([C@@H]2O[C@H](COP(=O)([O-])OP(=O)([O-])OC[C@H]3O[C@@H](n4cnc5c(N)ncnc54)[C@H](OP(=O)([O-])[O-])[C@@H]3O)[C@@H](O)[C@H]2O)[C@H](O)CC1
Reaction SMILES (left to right): NC(=O)C1=CN([C@@H]2O[C@H](COP(=O)([O-])OP(=O)([O-])OC[C@H]3O[C@@H](N4C=NC5=C4N=CN=C5N)[C@H](OP(=O)([O-])[O-])[C@@H]3O)[C@@H](O)[C@H]2O)C=CC1.[H]O[H]>>NC(=O)C1=CN([C@@H]2O[C@H](COP(=O)([O-])OP(=O)([O-])OC[C@H]3O[C@@H](N4C=NC5=C4N=CN=C5N)[C@H](OP(=O)([O-])[O-])[C@@H]3O)[C@@H](O)[C@H]2O)[C@H](O)CC1
Status: approved, chemically balanced.
Comment: The reaction can occur spontaneously. Spontaneous hydration is promoted by low pH or high temperature; the enzymatic reaction is catalyzed as a side reaction of glyceraldehyde 3-phosphate dehydrogenase.

Enzymes curated in Swiss-Prot (3 proteins, 1 organisms):
- Saccharomyces cerevisiae (strain ATCC 204508 / S288c) (Baker's yeast): TDH2, Glyceraldehyde-3-phosphate dehydrogenase 2 (P00358; physiological direction left-to-right; experimental; PMID:13174589, PMID:4371815); TDH3, Glyceraldehyde-3-phosphate dehydrogenase 3 (P00359; physiological direction left-to-right; experimental; PMID:13174589, PMID:4371815); TDH1, Glyceraldehyde-3-phosphate dehydrogenase 1 (P00360; physiological direction left-to-right; experimental; PMID:13174589, PMID:4371815)

Literature: PMID:23334546, PMID:13174589
